# GSKIP-PRKAR2B complex

Organism: Homo sapiens
Source: CORUM
Cell line: SH-SY5Y cells; HEK293 cells
Purification: surface plasmon resonance
Reference: PMID 20007971

GSKIP contains the domain of unknown function 727 (DUF727). DUF727 covers almost the entire sequence of human GSKIP (amino acids 32–139) and confers the ability to interact with both RII (amino acids 28–52) and GSK3B (amino acids 115–139). GSKIP binds RII subunits withnanomolar affinities in Biacore measurements (RIIalpha with KD = 5 nM and RIIbeta with KD = 43 nM). It is apparently an RII-specific AKAP because binding of RI subunits was not detectable in Biacore experiments.

Subunits (2):
- PRKAR2B (protein kinase cAMP-dependent type II regulatory subunit beta): cAMP-dependent protein kinase type II-beta regulatory subunit
- GSKIP (GSK3B interacting protein): GSK3B-interacting protein

Synonyms: GSKIP-PKARIIB complex
Functions: protein phosphorylation
